Organism: Saccharolobus solfataricus (strain ATCC 35092 / DSM 1617 / JCM 11322 / P2) (Sulfolobus solfataricus)

Sub-pathway: L-isoleucine from 2-oxobutanoate
Step 2 of 4: Ketol-acid reductoisomerase (NADP(+)), gene ilvC (SSO0576), UniProt Q9UWX9, EC 1.1.1.86
  (2R)-2,3-dihydroxy-3-methylbutanoate + NADP(+) = (2S)-2-acetolactate + NADPH + H(+) [RHEA:22068]
  (2R,3R)-2,3-dihydroxy-3-methylpentanoate + NADP(+) = (S)-2-ethyl-2-hydroxy-3-oxobutanoate + NADPH + H(+) [RHEA:13493]
  Cofactors: Mg(2+)
  Function: Involved in the biosynthesis of branched-chain amino acids (BCAA). Catalyzes an alkyl-migration followed by a ketol-acid reduction of (S)-2-acetolactate (S2AL) to yield (R)-2,3-dihydroxy-isovalerate. In the isomerase reaction, S2AL is rearranged via a Mg-dependent methyl migration to produce 3-hydroxy-3-methyl-2-ketobutyrate (HMKB). In the reductase reaction, this 2-ketoacid undergoes a metal-dependent reduction by NADPH to yield (R)-2,3-dihydroxy-isovalerate.
  Evidence for the pathway: by sequence model
Step 2 of 4: Putative ketol-acid reductoisomerase 2, gene ilvC2 (SSO1322), UniProt Q97YJ9, EC 1.1.1.86
  (2R)-2,3-dihydroxy-3-methylbutanoate + NADP(+) = (2S)-2-acetolactate + NADPH + H(+) [RHEA:22068]
  (2R,3R)-2,3-dihydroxy-3-methylpentanoate + NADP(+) = (S)-2-ethyl-2-hydroxy-3-oxobutanoate + NADPH + H(+) [RHEA:13493]
Step 2 of 4: Putative ketol-acid reductoisomerase 3, gene ilvC3 (SSO1942), UniProt Q97X13, EC 1.1.1.86
  (2R)-2,3-dihydroxy-3-methylbutanoate + NADP(+) = (2S)-2-acetolactate + NADPH + H(+) [RHEA:22068]
  (2R,3R)-2,3-dihydroxy-3-methylpentanoate + NADP(+) = (S)-2-ethyl-2-hydroxy-3-oxobutanoate + NADPH + H(+) [RHEA:13493]
Step 3 of 4: Dihydroxy-acid dehydratase, gene ilvD (SSO3107), UniProt Q97UB2, EC 4.2.1.9
  (2R)-2,3-dihydroxy-3-methylbutanoate => 3-methyl-2-oxobutanoate + H2O [RHEA:24809]
  (2R,3R)-2,3-dihydroxy-3-methylpentanoate => (S)-3-methyl-2-oxopentanoate + H2O [RHEA:27694]
  Cofactors: [2Fe-2S] cluster, Mg(2+)
  Evidence for the pathway: by sequence model

Pathway: L-isoleucine biosynthesis (amino-acid biosynthesis) in Saccharolobus solfataricus (strain ATCC 35092 / DSM 1617 / JCM 11322 / P2) (Sulfolobus solfataricus).
